Members of one enzyme class:

- Transferred entry: 1.18.6.1 (nitrogenase)

These make up enzyme class EC 1.18.2.-: Oxidoreductases > Acting on iron-sulfur proteins as donors > With dinitrogen as acceptor.
